Disperse Blue 124
Sus scrofa, Comparative Toxicogenomics Database, MeSH C069319

Effects on cell and tissue processes:
- Disperse Blue 124 affects aerobic respiration, in Jejunum, Epithelial Cells, Cell Line (PMID 40342924)
- Disperse Blue 124 affects canonical glycolysis, in Jejunum, Epithelial Cells, Cell Line (PMID 40342924)
- Disperse Blue 124 results in increased positive regulation of cell death, in Jejunum, Epithelial Cells, Cell Line (PMID 40342924)
